Organism: Homo sapiens
Source: UniProt keyword, keyword

Members (196):
ADGRA2, AMER1, AMER2, AMER3, AMFR, AMOTL1, AMOTL2, APC, APC2, APCDD1, AXIN1, AXIN2, BCL7B, BCL9, BRD7, BTRC, CALCOCO1, CCAR2, CCDC88C, CCN4, CCNY, CDC73, CDK14, CHD8, CPZ, CSNK1A1, CSNK1A1L, CSNK1D, CSNK1G1, CSNK1G2, CSNK1G3, CSNK2A1, CSNK2A2, CSNK2B, CTNNB1, CTNNBIP1, CTNND1, CTNND2, CTR9, CUSTOS, CXXC4, CYLD, DAAM1, DAAM2, DAB2, DACT1, DACT3, DDIT3, DISC1, DIXDC1
DKK1, DKK2, DKK3, DKK4, DRAXIN, DVL1, DVL1P1, DVL2, DVL3, FAM53B, FBXW11, FBXW4, FERMT2, FRAT1, FRAT2, FRZB, FZD1, FZD10, FZD2, FZD3, FZD4, FZD5, FZD6, FZD7, FZD8, FZD9, GID8, GRK5, GRK6, GSK3A, GSK3B, HBP1, HHEX, HIC1, HMGXB4, INVS, KLHL12, KREMEN1, KREMEN2, LEF1, LEO1, LGR4, LGR6, LMBR1L, LRP4, LRP5, LRP6, LRRFIP2, LZTS2, MACF1
MARK1, MARK2, MCC, MESD, NDP, NDRG2, NHERF1, NKD1, NKD2, NLK, NOTUM, NPHP3, NXN, OTULIN, PAF1, PIAS4, PKD1, PORCN, PRKAA1, PRKAA2, PTK7, PYGO1, PYGO2, RECK, RNF138, RNF146, RNF43, ROR1, ROR2, RSPO1, RSPO2, RSPO3, RSPO4, RTF1, RYK, SBNO1, SENP2, SFRP1, SFRP2, SFRP4, SFRP5, SHISA6, SKIC8, SOST, SOSTDC1, SOX17, SPIN1, TAX1BP3, TCF7, TCF7L1
TCF7L2, TGFB1I1, TLE1, TLE2, TLE3, TLE4, TLE5, TMEM131L, TMEM170B, TMEM198, TMEM88, TNIK, TNKS, TNKS2, TRABD2A, TRABD2B, UBAC2, USP34, VAX2, WIF1, WLS, WNT1, WNT10A, WNT10B, WNT11, WNT16, WNT2, WNT2B, WNT3, WNT3A, WNT4, WNT5A, WNT5B, WNT6, WNT7A, WNT7B, WNT8A, WNT8B, WNT9A, WNT9B, WWOX, XIAP, ZBED3, ZBTB33, ZNRF3, ZRANB1

Category: Wnt signaling pathway